EC 2.7.8.18: UDP-galactose-UDP-N-acetylglucosamine galactose phosphotransferase (BRENDA)

Protein:
- Gallus gallus [Nakanishi 1983]

Natural substrates and products:
- UDP-galactose + UDP-N-acetyl-D-glucosamine -> UMP + UDP-N-acetyl-6-(D-galactose-1-phospho)-D-glucosamine (product: i.e. UDP-N-acetyl-D-glucosamine-6-phosphogalactose); Gallus gallus [Nakanishi 1983]

Substrates and products:
- UDP-galactose + N-acetyl-D-glucosaminyl end groups in glycoproteins -> ? (postulated); Gallus gallus [Nakanishi 1983]
- UDP-galactose + UDP-N-acetyl-D-galactosamine -> UMP + UDP-N-acetyl-6-(D-galactose-1-phospho)-D-galactosamine (low activity); Gallus gallus [Nakanishi 1983]
- UDP-galactose + UDP-N-acetyl-D-glucosamine -> UMP + UDP-N-acetyl-6-(D-galactose-1-phospho)-D-glucosamine (product: i.e. UDP-N-acetylglucosamine-6-phosphogalactose); Gallus gallus [Nakanishi 1983]

Metals and ions:
- Mn2+ (requirement); Gallus gallus [Nakanishi 1983]

Activators (+):
- Nonidet P-40 (stimulation in presence of Triton X-100 or Triton 20); Gallus gallus [Nakanishi 1983]

Localisation:
- microsome; Gallus gallus [Nakanishi 1983]

Source tissue:
- kidney; Gallus gallus [Nakanishi 1983]
- liver; Gallus gallus [Nakanishi 1983]
- ovary; Gallus gallus [Nakanishi 1983]
- oviduct (magnum of oviduct, isthmus region); Gallus gallus [Nakanishi 1983]
- uterus; Gallus gallus [Nakanishi 1983]

pH optimum:
- 5.4; Gallus gallus [Nakanishi 1983]

pH range:
- 7.2-8.1 (60% of maximal activity at pH 7.2, 9% of maximal activity at pH 8.1); Gallus gallus [Nakanishi 1983]

Temperature optimum:
- 37 °C (assay at); Gallus gallus [Nakanishi 1983]

Purification:
- partial; Gallus gallus [Nakanishi 1983]

References:
[Nakanishi 1983] Nakanishi, Y.; Otsu, K.; Suzuki, S. Enzymatic transfer of galactosyl phosphate from UDP-galactose to UDP-N-acetylglucosamine (1983), FEBS Lett., 151, 15-18.